# 2,3-dihydroxy-2,3-dihydro-p-cumate dehydrogenase
EC 1.3.1.58
Class: Oxidoreductases > Acting on the CH-CH group of donors > With NAD+ or NADP+ as acceptor
Systematic name: cis-2,3-dihydroxy-2,3-dihydro-p-cumate:NAD+ oxidoreductase

## Reaction
  cis-5,6-dihydroxy-4-isopropylcyclohexa-1,3-dienecarboxylate + NAD+ = 2,3-dihydroxy-p-cumate + NADH + H+

## Reactions in KEGG
  cis-2,3-Dihydroxy-2,3-dihydro-p-cumate + NAD+ <=> 2,3-Dihydroxy-p-cumate + NADH + H+ (R05240)

## Substrates
  cis-5,6-dihydroxy-4-isopropylcyclohexa-1,3-dienecarboxylate; NAD+

## Products
  2,3-dihydroxy-p-cumate; NADH; H+

## Pathways
  Xylene degradation (map00622)
  Metabolic pathways (map01100)
  Microbial metabolism in diverse environments (map01120)

## Comment
  Involved in the p-cymene degradation pathway in Pseudomonas putida.

## Orthologs
  2,3-dihydroxy-2,3-dihydro-p-cumate dehydrogenase (cmtB, K10620)

## History
  EC 1.3.1.58 created 2000

## References
  Eaton RW. p-Cumate catabolic pathway in Pseudomonas putida Fl: cloning and characterization of DNA carrying the cmt operon. J Bacteriol 178:1351-62 (1996) PMID:8631713
